Complex: Muscle cell-specific SWI/SNF ATP-dependent chromatin remodeling complex, ACTL6B-ARID1B-SMARCA4 variant
Organism: Mus musculus
Complex Portal accession: CPX-1247
Also called: muscle cell-specific SWI/SNF ATP-dependent chromatin remodelling complex; muscle cell-specific mammalian SWI/SNF complex; muscle cell-specific SWI/SNF ATP-dependent chromatin remodeling complex; muscle cell-specific BAF ATP-dependent chromatin remodelling complex; muscle cell-specific SWI/SNF complex; muscle cell-specific SWItch/Sucrose Non-Fermentable complex; muscle cell-specific BAF complex; muscle cell-specific BRG1-associated factors complex; muscle cell-specific BRM-associated factors complex; muscle cell-specific mSWI/SNF complex

An ATP-dependent chromatin remodeling complex which is recruited to promoters and enhancers of target genes in muscle cells and alters chromatin structure. The precise process is undefined but the complex appears to reduce the superhelicity of the promoter region DNA around nucleosomes and may produce short DNA loops that are detached from the the nucleosomes, enabling access to the promoter region for a range of transcription factors and the pre-initiation complex (PIC). The complex also plays a role in double-strand break and nucleotide excision repair mechanisms and in the decatenation of newly replicated sister chromatids, a requirement for proper chromosome segregation during mitosis. Also targeted to chromatin by phosphatidylinositol-4,5-bisphosphate which promotes the complex binding to actin filaments. The complex additionally interacts with a range of nuclear receptors and the vitamin D receptor (Vdr, P48281) via Smarcd subunits. SWI/SNF complexes containing DPF3 are specific to muscle cells where they play an essential role in the development of heart and skeletal muscle cells. Also found in brown adipocytes where they regulate gene-expression of brown fat-selective genes. Acts as transcriptional repressor of neuronal genes in non-neuronal cells by interacting with the REST repressor complex and histone deacetylases (HDACs). In this variant of the complex transcriptional activation is probably driven by the presence of the Arid1b subunit. Removes Polycomb repressive complex 1 and 2 (PRC1 & PRC2) resulting in promoter activation via deubiquitination of H2AK119 and demethylation of H3K27. Activates, among others, transcription of oestrogen-responsive genes, glucocorticoid receptor-dependent genes and genes activating the Notch-signalling pathway. The SWI/SNF complexes have been reported as consisting of 8 to 14 subunits. It is likely that the two ATPases, Smarca2/Brm (CPX-1246) and Smarca4/Brg1 (this complex) do not co-occur in the same complex. Smarcd1 (Baf60a) and Smarcd2 (Baf60b) also may not co-occur. The following proteins may be associated with SWI/SNF (BAF) complex variants, with one or more from each family present in any given complex: Dpf2/Baf45d (Q61103), Brd9 (Q3UQU0), Ss18 (Q62280), Bcl11a (Q9QYE3), Bcl11b (Q99PV8), Bcl7a (Q9CXE2), Bcl7b (Q921K9), Bcl7c (O08664). Mutations in several subunits affect tissue and developmental processes such as nervous system and cardiac development and maintenance of pluripotency resulting in tumorigenesis or the development of intellectual disorders.

Properties: MW approximately 2 MDa. May contain 2 instances of each subunit as calculated total MW for all subunits is approximately 1 MDa. While the complex is recruited to chromatin by lineage-specific transcription factors it also binds directly to the DNA via several of its subunits, such as Arid1b, Smarcb1 and Smarce1. Smarce1 also has DNA binding-bending activity. Dpf3 specifically binds acetylated histones 3 and 4: H3K14ac, H3K9ac, H4K5ac, H4K8ac, H4K12ac and H4K16ac.

Gene Ontology: regulation of G1/S transition of mitotic cell cycle (GO:2000045); positive regulation of double-strand break repair (GO:2000781); regulation of nucleotide-excision repair (GO:2000819); SWI/SNF complex (GO:0016514); chromatin remodeling (GO:0006338); double-stranded DNA binding (GO:0003690); ATPase activity (GO:0016887); chromatin (GO:0000785); regulation of mitotic metaphase/anaphase transition (GO:0030071); ATP binding (GO:0005524); DNA binding, bending (GO:0008301); phosphatidylinositol-4,5-bisphosphate binding (GO:0005546); positive regulation of cell differentiation (GO:0045597); regulation of transcription from RNA polymerase II promoter (GO:0006357); regulation of G0 to G1 transition (GO:0070316); positive regulation of myoblast differentiation (GO:0045663); ATPase-dependent chromatin remodeler activity (GO:0140658)

Components:
- Arid1b (UniProt E9Q6R4)
- Smarce1 (SWI/SNF-related matrix-associated actin-dependent regulator of chromatin subfamily E member 1, UniProt O54941)
- Dpf3 (Zinc finger protein DPF3, UniProt P58269)
- Actb (Actin, cytoplasmic 1, UniProt P60710)
- Smarcc1 (SWI/SNF complex subunit SMARCC1, UniProt P97496)
- Smarca4 (SWI/SNF-related matrix-associated actin-dependent regulator of chromatin subfamily A member 4, UniProt Q3TKT4)
- Smarcd1 (SWI/SNF-related matrix-associated actin-dependent regulator of chromatin subfamily D member 1, UniProt Q61466)
- Smarcd3 (SWI/SNF-related matrix-associated actin-dependent regulator of chromatin subfamily D member 3, UniProt Q6P9Z1)
- Smarcc2 (SWI/SNF complex subunit SMARCC2, UniProt Q6PDG5)
- Smarcd2 (SWI/SNF-related matrix-associated actin-dependent regulator of chromatin subfamily D member 2, UniProt Q99JR8)
- Actl6b (Actin-like protein 6B, UniProt Q99MR0)
- Smarcb1 (SWI/SNF-related matrix-associated actin-dependent regulator of chromatin subfamily B member 1, UniProt Q9Z0H3)

EC: 3.6.4
Evidence: biological system reconstruction evidence based on inference from background scientific knowledge used in manual assertion (ECO:0005547)
References: PMID 11790558, PMID 18809673, PMID 23644491, PMID 11073988, PMID 9843504, PMID 28408647, PMID 10884406, PMID 9845365, PMID 12620226, PMID 28695822